# PhnR1 regulon

Organism: Aeromonas salmonicida subsp. salmonicida A449
Source: RegPrecise 3
Regulator type: Transcription factor
Size: 7 genes in 2 operons
Method: comparative genomics reconstruction; positions are relative to the first gene's start codon

Regulated operons:
- phnS-AHA_3984-phnU-phnV-phnT-COG0560. Sites: CCGCTGGAGTAGACCAGCGT at -167 (score 5.7); TAACTGACCTAGTCCAGAGG at -26 (score 5.6). Genes: phnS (ASA_4029): 2-aminoethylphosphonate ABC transporter, periplasmic binding component (TC 3.A.1.9.1); AHA_3984 (ASA_4030): type I phosphodiesterase; phnU (ASA_4031): 2-aminoethylphosphonate ABC transporter, permease protein I (TC 3.A.1.9.1); phnV (ASA_4032): 2-aminoethylphosphonate ABC transporter, permease protein II (TC 3.A.1.9.1); phnT (ASA_4033): 2-aminoethylphosphonate ABC transporter, ATP-binding protein (TC 3.A.1.9.1); COG0560 (ASA_4034): Phosphoserine phosphatase (EC 3.1.3.3).
- ASA_4028. Sites: CCTCTGGACTAGGTCAGTTA at -223 (score 5.6); ACGCTGGTCTACTCCAGCGG at -82 (score 5.7). Genes: ASA_4028: 2-aminoethylphosphonate uptake and metabolism regulator, GntR family.

Biological process: 2-aminoethylphosphonate utilization
Effector: 2-aminoethylphosphonate
Regulator family: GntR/Others
Regulator locus tag: ASA_4028
Regulog: PhnR1 - Psychromonadaceae/Aeromonadales
